ZDB-PUB-190416-1 tars and elf4f in angiogenesis
GO-CAM causal activity model. Organism: Danio rerio.
Gene products: eif4e2, tars1

Activities:
1. protein binding, enabled by tars1 [PMID 30902983]
   input: eif4e2 [PMID 30902983]

2. protein binding, enabled by eif4e2 [PMID 30902983]
   input: tars1 [PMID 30902983]

3. activity of tars1 [PMID 30902983]
   is causally upstream of or within angiogenesis [PMID 30902983]

4. activity of eif4e2 [PMID 30902983]
   is causally upstream of or within angiogenesis [PMID 30902983]